Deciphering Respiratory-Virus-Associated Interferon Signaling in COPD Airway Epithelium
Deciphering Respiratory-Virus-Associated Interferon Signaling in COPD Airway Epithelium. Hong Guo-Parke, et al. Medicina (Kaunas). 2022 Jan;58(1):121. PMC8781535, F2

Upon binding to their receptors, IFNs induce the activation of the JAK/STAT signaling pathway. Type I IFNs first bind to the extracellular part of type I IFN heterodimeric receptor complex IFN-α/β R1 and IFN-α/β R2. Receptor engagement subsequently activates IFN-alpha/beta R1 and IFN-α/β R2, resulting in conformational changes in their associated intracellular tyrosine residues Tyk2 and JAK1 protein tyrosine. Both type I and III IFNs use JAK1 for their signaling. Apart from IFNL-R1 receptor, type III IFNs also use IL-10 receptor beta (IL-10R2) receptor complex. Following JAK activation, STAT1/STAT2 are recruited and activated, which leads to their dimerization and binding to IRF9 and ISRE, forming the ISGF3 complex. Upon JAK activation, STAT1 homodimer complex are also formed, which translocate into the nucleus, and drives ISG production. STAT1 homodimers interact with GAS to induce a pro-inflammatory response. GAS, gamma activated sequences; IFN, interferon; IRF9, interferon regulatory factor 9; ISGF3, interferon stimulated gene factor 3; ISRE, interferon-stimulated regulatory element, JAK, Janus kinase; STAT, signal transducer and activator of transcription; TYK2, tyrosine Kinase 2. Figure created with BioRender.com (accessed on 10 October 2021).

Candidate Homo sapiens genes, from OCR of the figure and alias matching: IFNAR1, TYK2, STAT1, IFNAR2, JAK1, IFNLR1, STAT2, IRF9
